Pathway: ubiquinone biosynthesis
Organism: Shewanella baltica (strain OS155 / ATCC BAA-1091)

Class: Cofactor biosynthesis

Member: 4-hydroxybenzoate octaprenyltransferase, gene ubiA (Sbal_0442), UniProt A3CZR1, EC 2.5.1.39
  all-trans-octaprenyl diphosphate + 4-hydroxybenzoate = 4-hydroxy-3-(all-trans-octaprenyl)benzoate + diphosphate [RHEA:27782]
  Cofactors: Mg(2+)
  Location: Cell inner membrane; Multi-pass membrane protein
  Function: Catalyzes the prenylation of para-hydroxybenzoate (PHB) with an all-trans polyprenyl group. Mediates the second step in the final reaction sequence of ubiquinone-8 (UQ-8) biosynthesis, which is the condensation of the polyisoprenoid side chain with PHB, generating the first membrane-bound Q intermediate 3-octaprenyl-4-hydroxybenzoate.
  Evidence for the pathway: by sequence model
Member: 3-octaprenyl-4-hydroxybenzoate carboxy-lyase, gene ubiD (Sbal_0465), UniProt A3CZT2, EC 4.1.1.98
  a 4-hydroxy-3-(all-trans-polyprenyl)benzoate + H(+) = a 2-(all-trans-polyprenyl)phenol + CO2 [RHEA:41680]
  Cofactors: prenylated FMN, Mn(2+)
  Location: Cell membrane; Peripheral membrane protein
  Function: Catalyzes the decarboxylation of 3-octaprenyl-4-hydroxy benzoate to 2-octaprenylphenol, an intermediate step in ubiquinone biosynthesis.
  Evidence for the pathway: by sequence model
Member: Ubiquinone/menaquinone biosynthesis C-methyltransferase UbiE, gene ubiE (Sbal_3895), UniProt A3D9F2, EC 2.1.1.163, 2.1.1.201
  a 2-demethylmenaquinol + S-adenosyl-L-methionine = a menaquinol + S-adenosyl-L-homocysteine + H(+) [RHEA:42640]
  a 2-methoxy-6-(all-trans-polyprenyl)benzene-1,4-diol + S-adenosyl-L-methionine = a 5-methoxy-2-methyl-3-(all-trans-polyprenyl)benzene-1,4-diol + S-adenosyl-L-homocysteine + H(+) [RHEA:28286]
  Function: Methyltransferase required for the conversion of demethylmenaquinol (DMKH2) to menaquinol (MKH2) and the conversion of 2-polyprenyl-6-methoxy-1,4-benzoquinol (DDMQH2) to 2-polyprenyl-3-methyl-6-methoxy-1,4-benzoquinol (DMQH2).
  Evidence for the pathway: by sequence model
Member: Ubiquinone biosynthesis O-methyltransferase, gene ubiG (Sbal_2061), UniProt A3D499, EC 2.1.1.222, 2.1.1.64
  a 3-demethylubiquinol + S-adenosyl-L-methionine = a ubiquinol + S-adenosyl-L-homocysteine + H(+) [RHEA:44380]
  a 3-(all-trans-polyprenyl)benzene-1,2-diol + S-adenosyl-L-methionine = a 2-methoxy-6-(all-trans-polyprenyl)phenol + S-adenosyl-L-homocysteine + H(+) [RHEA:31411]
  Function: O-methyltransferase that catalyzes the 2 O-methylation steps in the ubiquinone biosynthetic pathway.
  Evidence for the pathway: by sequence model
Regulator: Probable protein kinase UbiB, gene ubiB (Sbal_3897), UniProt A3D9F4, EC 2.7.-.-
  Location: Cell inner membrane; Multi-pass membrane protein
  Function: Is probably a protein kinase regulator of UbiI activity which is involved in aerobic coenzyme Q (ubiquinone) biosynthesis.
